MNXR144793: Unbranched cardiolipin synthesis

Reaction: Unbranched cardiolipin = 0.0002693 Myristoylcardiolipin (B. subtilis) + 0.0002469 Palmitoylcardiolipin (B. subtilis) + 0.000228 Stearoylcardiolipin (B. subtilis)
Not balanced or not checked.
Compounds:
- Unbranched cardiolipin (MNXM22364; seedM:cpd16670)
- Myristoylcardiolipin (B. subtilis) (MNXM6335; seedM:cpd15792)
- Palmitoylcardiolipin (B. subtilis) (MNXM6370; seedM:cpd15791)
- Stearoylcardiolipin (B. subtilis) (MNXM6440; seedM:cpd15793)

The same reaction in each source database:
- ModelSEED rxn12462 (Unbranched cardiolipin synthesis): 0.0002469 Palmitoylcardiolipin (B. subtilis) + 0.0002693 Myristoylcardiolipin (B. subtilis) + 0.000228 Stearoylcardiolipin (B. subtilis) = Unbranched cardiolipin
